FRA10AC1 (Homo sapiens): relations recorded in Comparative Toxicogenomics Database
Pathway Commons computed the links between genes from records about chemicals. Many just mean that two genes share a chemical or a treatment in the cited papers.

FRA10AC1 has its expression controlled by NOG [PMID 27188386].
FRA10AC1 is affected by AM-251 [PMID 16500647]; FR900359 [PMID 37730182]; Resveratrol [PMID 23557933]; aflatoxin B1 [PMID 27153756]; all-trans-retinoic acid [PMID 33167477]; aristolochic acid A [PMID 33212167]; benzo[a]pyrene [PMID 20498004, 27901495]; bisphenol A [PMID 31601247]; caffeine [PMID 35688186]; coumarin [PMID 35688186]; cyclosporin A [PMID 20106945]; dorsomorphin [PMID 27188386]; doxorubicin [PMID 29803840]; fulvestrant [PMID 31601247]; ivermectin [PMID 32959892]; methotrexate [PMID 24449571]; methyl methanesulfonate [PMID 23649840]; methylmercury chloride [PMID 23458150, 28001369]; methylparaben [PMID 31745603]; perfluorooctane-1-sulfonic acid [PMID 27153767]; ribonucleotide; thimerosal [PMID 27188386]; valproic acid [PMID 28001369, 29154799].